Livmoniplimab (USAN/INN)
KEGG drug D12793

Properties:
Formula: C6486H10050O2048N1708S46
Exact mass: 146106.1924
Mol weight: 146196.48
Type: Peptide Monoclonal antibody
Sequence: (Heavy chain) QVQLVQPGAE VRKPGASVKV SCKASGYRFT SYYIDWVRQA PGQGLEWMGR IDPEDAGTKY AQKFQGRVTM TADTSTSTVY VELSSLRSED TAVYYCARYE WETVVVGDLM YEYEYWGQGT LVTVSSASTK GPSVFPLAPC SRSTSESTAA LGCLVKDYFP EPVTVSWNSG ALTSGVHTFP AVLQSSGLYS LSSVVTVPSS SLGTKTYTCN VDHKPSNTKV DKRVESKYGP PCPPCPAPEF LGGPSVFLFP PKPKDTLMIS RTPEVTCVVV DVSQEDPEVQ FNWYVDGVEV HNAKTKPREE QFNSTYRVVS VLTVLHQDWL NGKEYKCKVS NKGLPSSIEK TISKAKGQPR EPQVYTLPPS QEEMTKNQVS LTCLVKGFYP SDIAVEWESN GQPENNYKTT PPVLDSDGSF FLYSRLTVDK SRWQEGNVFS CSVMHEALHN HYTQKSLSLS LG (Light chain) DIQMTQSPSS LSASVGDRVT ITCQASQSIS SYLAWYQQKP GQAPKILIYG ASRLKTGVPS RFSGSGSGTS FTLTISSLEP EDAATYYCQQ YASVPVTFGQ GTKVEIKRTV AAPSVFIFPP SDEQLKSGTA SVVCLLNNFY PREAKVQWKV DNALQSGNSQ ESVTEQDSKD STYSLSSTLT LSKADYEKHK VYACEVTHQG LSSPVTKSFN RGEC (Disulfide bridge: H22-H96, H140-L214, H153-H209, H232-H'232, H235-H'235, H267-H327, H373-H431, H'22-H'96, H'140-L'140, H'153-H'209, H'267-H'327, H'373-H'431, L23-L88, L134-L194, L'23-L'88, L'134-L'194)

Efficacy:
Antineoplastic

Targets:
LRRC32
TGFB1

Pathways of the targets:
TGF-beta signaling pathway (hsa04350)

Classification:
Target-based classification of drugs > Cytokines and receptors > Cytokines > Transforming growth factors (RSTK-binding) > TGFB1
Target-based classification of drugs > Not elsewhere classified > Environmental information processing > TGF-beta signaling > LRRC32

Cross-references:
CAS: 2412004-88-5
PubChem: 497621206
